Regulon: CadR-PbrR regulon
Species: Rhizobium etli CFN 42
Database: RegPrecise 3
Biological process: Lead resistance; Cadmium resistance
Effector: Lead ion, (Pb2+); Cadmium, ion (Cd2+)
Regulator family: MerR
Regulator locus tag: RHE_CH03720
Regulog: CadR-PbrR - Rhizobiales
Regulator type: Transcription factor
Regulation mode: activator
Size: 1 genes in 1 operons
Method: comparative genomics reconstruction; positions are relative to the first gene's start codon

Regulated operons:
- cadA. Site: CACCTCTAGTCGCTAGAGGAT at -58 (score 6.3). Genes: cadA (RHE_CH03719): Lead, cadmium, zinc and mercury transporting ATPase (EC 3.6.3.3).
